Peroxisomal fatty acid beta-oxidation in Oryctolagus cuniculus (Rabbit)

Class: Lipid metabolism

Member: Peroxisomal acyl-coenzyme A oxidase 2, gene ACOX2, UniProt O02767, EC 1.3.3.6
  a 2,3-saturated acyl-CoA + O2 => a (2E)-enoyl-CoA + H2O2 [RHEA:38959] PMID:9218493
  isopentadecanoyl-CoA + O2 => (2E)-13-methyltetradecenoyl-CoA + H2O2 [RHEA:86699]
  isoheptadecanoyl-coA + O2 => (2E)-15-methylhexadecenoyl-CoA + H2O2 [RHEA:86619]
  (2S)-pristanoyl-CoA + O2 => (2E)-pristenoyl-CoA + H2O2 [RHEA:40459]
  (25S)-3alpha,7alpha,12alpha-trihydroxy-5beta-cholestan-26-oyl-CoA + O2 => (24E)-3alpha,7alpha,12alpha-trihydroxy-5beta-cholest-24-en-26-oyl-CoA + H2O2 [RHEA:46728] PMID:9218493
  decanoyl-CoA + O2 => (2E)-decenoyl-CoA + H2O2 [RHEA:40179]
  hexadecanoyl-CoA + O2 => (2E)-hexadecenoyl-CoA + H2O2 [RHEA:40167]
  Cofactors: FAD
  Location: Peroxisome
  Evidence for the pathway: by similarity
